Relations of Homo sapiens alpha-D-glucosyl-(alpha-D-mannosyl)8-beta-D-mannosyldiacetylchitobiosyldiphosphodolichol in Recon X, through Pathway Commons
Pathway Commons derived these pairs by rule from the database's reactions. Any PMIDs belong to those reactions, and may not test the pair.

alpha-D-glucosyl-(alpha-D-mannosyl)8-beta-D-mannosyldiacetylchitobiosyldiphosphodolichol is used to produce dolichyl phosphate(2-).
alpha-D-glucosyl-(alpha-D-mannosyl)8-beta-D-mannosyldiacetylchitobiosyldiphosphodolichol reacts with dolichyl beta-D-glucosyl phosphate.